YPEL2: innate immunity interactions
Curated in InnateDB. Organism: Homo sapiens.

Phosphorylation of YPEL2 by SRPK1 (phosphorylation reaction; SRPK1 as enzyme, YPEL2 as enzyme target). protein kinase assay, PMID 23602568